# ETR1, Etr1p (Saccharomyces cerevisiae S288c)

Lipid-related gene in the LIPID MAPS Proteome Database (LMP006876). Gene ID 852314. UniProt P38071.

Synonyms: MRF1; MRF1'
EC Number: 1.3.1.10
Catalytic Activity: Acyl-CoA + NADP(+) = trans-2,3-dehydroacyl-CoA + NADPH.
Catalytic Activity: An acyl-[acyl-carrier protein] + NADP(+) = a trans-2,3-dehydroacyl-[acyl-carrier protein] + NADPH.
Function: Required for respiration and the maintenance of the mitochondrial compartment. Oxidoreductase with a preference for short and medium chain substrates, including trans-2-hexenoyl-CoA (C6), trans-2-decenoyl-CoA (C10), and trans-2-hexadecenoyl-CoA (C16). May play a role in mitochondrial fatty acid synthesis
Function: Required for respiration and the maintenance of the mitochondrial compartment. Oxidoreductase with a preference for short and medium chain substrates, including trans-2-hexenoyl-CoA (C6), trans-2-decenoyl-CoA (C10), and trans-2-hexadecenoyl-CoA (C16). May play a role in mitochondrial fatty acid synthesis. {ECO:0000269 PubMed:11509667, ECO:0000269 PubMed:12614607}.
Similarity: Belongs to the zinc-containing alcohol dehydrogenase family. Quinone oxidoreductase subfamily
Similarity: Belongs to the zinc-containing alcohol dehydrogenase family. Quinone oxidoreductase subfamily. {ECO:0000305}.
Subcellular Location: Mitochondrion matrix {ECO:0000269 PubMed:11502169, ECO:0000269 PubMed:11509667, ECO:0000269 PubMed:14576278}.
Subunit: Homodimer or in a complex with other proteins. Interacts with ARS1
Subunit: Homodimer or in a complex with other proteins. Interacts with ARS1. {ECO:0000269 PubMed:11509667}.
KEGG pathways: Fatty acid elongation; Fatty acid metabolism; Metabolic pathways
BioCyc pathways: octanoyl-ACP biosynthesis (mitochondria); octanoyl-ACP biosynthesis (mitochondria, yeast); palmitate biosynthesis; palmitate biosynthesis I (animals and fungi)
GO function: DNA binding (IEA); enoyl-[acyl-carrier-protein] reductase activity (IDA); enoyl-[acyl-carrier-protein] reductase (NADPH, B-specific) activity (IEA); trans-2-enoyl-CoA reductase (NADPH) activity (IEA); zinc ion binding (IEA)
GO process: aerobic respiration (IMP); fatty acid biosynthetic process (IMP)
GO component: mitochondrion (IDA)
Domains: Alcohol dehydrogenase superfamily, zinc-type; GroES (chaperonin 10)-like; NAD(P)-binding domain